Pathway figure: Silybin in regulating fat metabolism
Paper: Advances in research on the mechanisms of anti-inflammation of silybin: a review. Yang Wang, et al. Front Immunol. 2026 Mar 30;17(NA). PMC13070821, F4

Caption: Mechanisms of silybin in regulating fat metabolism. The schematic illustrates the multifaceted regulatory effects of silybin on metabolic and inflammatory pathways. In adipose tissue, silybin modulates inflammation by downregulating pro-inflammatory cytokines (IL-1β, TNF-α) and upregulating anti-inflammatory mediators (IL-10, adiponectin). Silybin also inhibits serum-induced processes, including lipid synthesis, MMP-9 expression, and cell invasion. In the liver, silybin promotes hepatic lipid metabolism regulation by facilitating triglyceride-to-phospholipid conversion, enhancing cell membrane stability, and increasing triglyceride consumption. These effects are associated with the downregulation of key lipogenic and inflammatory markers, including FAS, IL-6, IL-1β, and p-Erk. Additionally, in a non-alcoholic steatohepatitis (NASH) model, silybin inhibits the formation of neutrophil extracellular traps (NETs), further contributing to the alleviation of chronic inflammation and metabolic dysfunction
